TGF-beta receptor signaling

Organism: Homo sapiens
Source: NCI-Nature Pathway Interaction Database tgfbrpathway

Outcomes:
- JNK cascade: activators (+): TGFB/TGFBR2/TGFBR1/DAXX {active}
- JNK cascade: activators (+): TAK1/TAB family {active, form 1}
- MAPKKK cascade: activators (+): SHC/GRB2/SOS1 {active, form 1}
- proteasomal ubiquitin-dependent protein catabolic process: activators (+): TGFB/TGFBR2/TGFBR1/Par6/occludin/SMURF1 {active}
- proteasomal ubiquitin-dependent protein catabolic process: activators (+): SMAD2/SMURF2 {active}
- proteasomal ubiquitin-dependent protein catabolic process: activators (+): ITCH
- degradation: activators (+): DAPPER2 (DACT2)

Steps (the source gives no order; links and order are inferred where one step's product is used by another):

(1) Complex assembly
TGFB family (dimer) {active} [extracellular region] + betaglycan (dimer) {form 1} [integral to membrane] + TGFBR2 (dimer) {active} [integral to membrane] -> TGFB/TGFBR2/betaglycan {active} [integral to membrane]
Catalysed by: CTGF (CCN2)
Where:
  TGFB family (dimer) {active} = any of TGFB2 (dimer), TGFB3 (dimer), TGFB1 (dimer)
  TGFB3 (dimer) = complex of 2 TGFB3
  TGFB1 (dimer) = complex of 2 TGFB1
  betaglycan (dimer) {form 1} = complex of 2 betaglycan (TGFBR3)
  TGFBR2 (dimer) {active} = complex of 2 TGFBR2 {O-phospho-L-serine at 213, O4'-phospho-L-tyrosine at 259, O4'-phospho-L-tyrosine at 336, O-phospho-L-serine at 409, O4'-phospho-L-tyrosine at 424}
  TGFB/TGFBR2/betaglycan {active} = complex of 2 TGFBR2 {O-phospho-L-serine at 213, O4'-phospho-L-tyrosine at 259, O4'-phospho-L-tyrosine at 336, O-phospho-L-serine at 409, O4'-phospho-L-tyrosine at 424}, TGFB family (dimer) {active}, 2 betaglycan (TGFBR3)
Evidence (PubMed): 1657407, 9155023, 1310899, 2879635, 9169454, 8391934, 12134160, 1333888, 7693660
Next: step 21, step 2, step 3

(2) Complex assembly
TGFB/TGFBR2/betaglycan {active} [integral to membrane] + FKBP12/TGFBR1 (dimer) {inactive} [integral to membrane] -> TGFB/TGFBR2/TGFBR1 {active} [integral to membrane] + betaglycan (dimer) {form 2} [integral to membrane] + FKBP12 (FKBP1A)
Inhibited by: BAMBI/TGFBR1
Where:
  FKBP12/TGFBR1 (dimer) {inactive} = complex of FKBP12 (FKBP1A), 2 TGFBR1
  TGFB/TGFBR2/TGFBR1 {active} = complex of 2 TGFBR2 {O-phospho-L-serine at 213, O4'-phospho-L-tyrosine at 259, O4'-phospho-L-tyrosine at 336, O-phospho-L-serine at 409, O4'-phospho-L-tyrosine at 424}, TGFB family (dimer) {active}, 2 TGFBR1 {active, O-phospho-L-serine at 165, O-phospho-L-serine at 172, O-phospho-L-threonine at 176}
  betaglycan (dimer) {form 2} = complex of 2 betaglycan (TGFBR3) {O-phospho-L-threonine at 842}
  BAMBI/TGFBR1 = complex of BAMBI, TGFBR1
Evidence (PubMed): 8756725, 8947046, 7988555, 8047140, 7774578, 8391934, 8576253, 9233797, 8242743, 12958365, 1333888, 10519551
Next: step 9, step 18, step 19, step 11, step 13, step 23, step 15, step 5, step 20, step 4, step 31, step 7

(3) Complex assembly
TRAP-1/TGFBR1 (dimer) {inactive} [integral to membrane] + TGFB/TGFBR2/betaglycan {active} [integral to membrane] -> TRAP-1 + TGFB/TGFBR2/TGFBR1 {active} [integral to membrane] + betaglycan (dimer) {form 2} [integral to membrane]
Where:
  TRAP-1/TGFBR1 (dimer) {inactive} = complex of TRAP-1, 2 TGFBR1
Evidence (PubMed): 11278302
Next: step 9, step 18, step 19, step 11, step 13, step 23, step 15, step 16, step 5, step 20, step 4, step 31, step 7

(4) Complex assembly
km23-1 (dimer) + TGFB/TGFBR2/TGFBR1 {active} [integral to membrane] -> TGFB/TGFBR2/TGFBR1/km23-1 {active} [early endosome]
Where:
  km23-1 (dimer) = complex of 2 km23-1 (DYNLRB1)
  TGFB/TGFBR2/TGFBR1/km23-1 {active} = complex of 2 TGFBR2 {O-phospho-L-serine at 213, O4'-phospho-L-tyrosine at 259, O4'-phospho-L-tyrosine at 336, O-phospho-L-serine at 409, O4'-phospho-L-tyrosine at 424}, TGFB family (dimer) {active}, 2 TGFBR1 {active, O-phospho-L-serine at 165, O-phospho-L-serine at 172, O-phospho-L-threonine at 176}, 2 km23-1 (DYNLRB1)
Evidence (PubMed): 12475967
Next: step 27

(5) Complex assembly
AP2B2 (TFAP2B) + Caveolin-1 (CAV1) + PML/SARA/SMAD2-3 [early endosome] + TGFB/TGFBR2/TGFBR1 {active} [integral to membrane] + SMAD7/SMURF1-2 [nucleus] -> TGFB/TGFBR2/TGFBR1/SMAD7/SMURF1-2/CAV1 [membrane raft] + TGFB/TGFBR2/TGFBR1/PML/SARA/SMAD2-3/AP2B2 {active, form 1} [early endosome]
Inhibited by: FKBP12 (FKBP1A)
Where:
  PML/SARA/SMAD2-3 = complex of PML, SMAD2-3, SARA (ZFYVE9)
  SMAD2-3 = any of SMAD2, Smad3
  SMAD7/SMURF1-2 = complex of Smad7, SMURF1-2
  SMURF1-2 = any of SMURF1, SMURF2
  TGFB/TGFBR2/TGFBR1/SMAD7/SMURF1-2/CAV1 = complex of Caveolin-1 (CAV1), 2 TGFBR2 {O-phospho-L-serine at 213, O4'-phospho-L-tyrosine at 259, O4'-phospho-L-tyrosine at 336, O-phospho-L-serine at 409, O4'-phospho-L-tyrosine at 424}, TGFB family (dimer) {active}, SMURF1-2, 2 TGFBR1 {inactive, ubiquitinylated lysine, O-phospho-L-serine at 165, O-phospho-L-serine at 172, O-phospho-L-threonine at 176}, Smad7 {inactive, ubiquitinylated lysine}
  TGFB/TGFBR2/TGFBR1/PML/SARA/SMAD2-3/AP2B2 {active, form 1} = complex of 2 TGFBR2 {O-phospho-L-serine at 213, O4'-phospho-L-tyrosine at 259, O4'-phospho-L-tyrosine at 336, O-phospho-L-serine at 409, O4'-phospho-L-tyrosine at 424}, TGFB family (dimer) {active}, SMAD2-3-active {active}, 2 TGFBR1 {active, O-phospho-L-serine at 165, O-phospho-L-serine at 172, O-phospho-L-threonine at 176}, PML, AP2B2 (TFAP2B), SARA (ZFYVE9)
  SMAD2-3-active {active} = any of SMAD2 {O-phospho-L-serine at 465, O-phospho-L-serine at 467}, Smad3 {O-phospho-L-serine at 423, O-phospho-L-serine at 425}
Evidence (PubMed): 11583628, 12151385, 12429842, 15356634, 9463378, 9346908, 12717440, 9335507, 9679059, 10777621, 9865696, 9215638, 11163210, 12034739, 11278251, 12356868, 10615055
Next: step 6

(6) Complex assembly
TGFB/TGFBR2/TGFBR1/PML/SARA/SMAD2-3/AP2B2 {active, form 1} [early endosome] -> SMAD2-3-active {active} + TGFB/TGFBR2/TGFBR1/PML/SARA {active}
Where:
  TGFB/TGFBR2/TGFBR1/PML/SARA {active} = complex of 2 TGFBR2 {O-phospho-L-serine at 213, O4'-phospho-L-tyrosine at 259, O4'-phospho-L-tyrosine at 336, O-phospho-L-serine at 409, O4'-phospho-L-tyrosine at 424}, TGFB family (dimer) {active}, 2 TGFBR1 {active, O-phospho-L-serine at 165, O-phospho-L-serine at 172, O-phospho-L-threonine at 176}, PML, SARA (ZFYVE9)
Evidence (PubMed): 9865696
Next: step 39

(7)
SHC (SHC1) -> SHC (SHC1) {active, O-phospho-L-serine, O4'-phospho-L-tyrosine}
Catalysed by: TGFB/TGFBR2/TGFBR1 {active} [integral to membrane]
Evidence (PubMed): 17673906
Next: step 8

(8) Complex assembly
SHC (SHC1) {active, O-phospho-L-serine, O4'-phospho-L-tyrosine} + GRB2/SOS1 {form 1} -> SHC/GRB2/SOS1 {active, form 1}
Where:
  GRB2/SOS1 {form 1} = complex of Grb2, SOS1
  SHC/GRB2/SOS1 {active, form 1} = complex of SHC (SHC1), SOS1, Grb2
Evidence (PubMed): 17673906
Next: MAPKKK cascade

(9) Complex assembly
TGFB/TGFBR2/TGFBR1 {active} [integral to membrane] + PPP2R2A -> TGFB/TGFBR2/TGFBR1/PPP2R2A {active} [integral to membrane]
Where:
  TGFB/TGFBR2/TGFBR1/PPP2R2A {active} = complex of 2 TGFBR2 {O-phospho-L-serine at 213, O4'-phospho-L-tyrosine at 259, O4'-phospho-L-tyrosine at 336, O-phospho-L-serine at 409, O4'-phospho-L-tyrosine at 424}, TGFB family (dimer) {active}, PPP2R2A {phosphorylated residue}, 2 TGFBR1 {active, O-phospho-L-serine at 165, O-phospho-L-serine at 172, O-phospho-L-threonine at 176}
Evidence (PubMed): 9774674
Next: step 10

(10)
p70S6K (RPS6KB1) {active, O-phospho-L-threonine} -> p70S6K (RPS6KB1) {inactive}
Catalysed by: TGFB/TGFBR2/TGFBR1/PPP2R2A {active} [integral to membrane] | PPP2CA | PPP2CB
Evidence (PubMed): 11124802

(11) Complex assembly
TGFB/TGFBR2/TGFBR1 {active} [integral to membrane] + SMAD7/GADD34 -> TGFB/TGFBR2/TGFBR1/SMAD7/GADD34 {active} [integral to membrane]
Where:
  SMAD7/GADD34 = complex of GADD34 (PPP1R15A), Smad7
  TGFB/TGFBR2/TGFBR1/SMAD7/GADD34 {active} = complex of 2 TGFBR2 {O-phospho-L-serine at 213, O4'-phospho-L-tyrosine at 259, O4'-phospho-L-tyrosine at 336, O-phospho-L-serine at 409, O4'-phospho-L-tyrosine at 424}, GADD34 (PPP1R15A), TGFB family (dimer) {active}, 2 TGFBR1 {active, O-phospho-L-serine at 165, O-phospho-L-serine at 172, O-phospho-L-threonine at 176}, Smad7 {active}
Evidence (PubMed): 14718519
Next: step 12

(12) Complex assembly
TGFB/TGFBR2/TGFBR1/SMAD7/GADD34 {active} [integral to membrane] + PPP1CA -> TGFB/TGFBR2/TGFBR1/SMAD7/GADD34/PPP1CA {inactive} [integral to membrane]
Catalysed by: SARA (ZFYVE9) [plasma membrane]
Where:
  TGFB/TGFBR2/TGFBR1/SMAD7/GADD34/PPP1CA {inactive} = complex of 2 TGFBR2 {O-phospho-L-serine at 213, O4'-phospho-L-tyrosine at 259, O4'-phospho-L-tyrosine at 336, O-phospho-L-serine at 409, O4'-phospho-L-tyrosine at 424}, GADD34 (PPP1R15A), TGFB family (dimer) {active}, Smad7 {active}, 2 TGFBR1 {inactive}, PPP1CA
Evidence (PubMed): 12134149, 14718519

(13)
EIF2A -> EIF2A {O-phospho-L-serine}
Catalysed by: TGFB/TGFBR2/TGFBR1 {active} [integral to membrane]
Evidence (PubMed): 11781097
Next: step 14

(14) Complex assembly
14-3-3 E (YWHAE) + EIF2A {O-phospho-L-serine} -> EIF2A/14-3-3 E {active}
Where:
  EIF2A/14-3-3 E {active} = complex of EIF2A {O-phospho-L-serine}, 14-3-3 E (YWHAE)
Evidence (PubMed): 11781097

(15) Complex assembly
Axin/SMAD3 -> Smad3 {active, O-phospho-L-serine at 423, O-phospho-L-serine at 425} [cytoplasm] + Axin1
Catalysed by: TGFB/TGFBR2/TGFBR1 {active} [integral to membrane]
Where:
  Axin/SMAD3 = complex of Axin1, Smad3
Evidence (PubMed): 11438668
Next: step 35

(16) Complex assembly
TRAP-1 + SMAD4 [cytoplasm] -> TRAP-1/SMAD4
Where:
  TRAP-1/SMAD4 = complex of SMAD4, TRAP-1
Evidence (PubMed): 11278302
Next: step 17

(17) Complex assembly
Inputs: TRAP-1/SMAD4

(18) Complex assembly
Smad3 [cytoplasm] + ELF (SPTBN1) -> ELF/SMAD3 {active} [plasma membrane]
Catalysed by: TGFB/TGFBR2/TGFBR1 {active} [integral to membrane]
Where:
  ELF/SMAD3 {active} = complex of ELF (SPTBN1) {O-phospho-L-serine}, Smad3 {active, O-phospho-L-serine at 423, O-phospho-L-serine at 425}
Evidence (PubMed): 12543979

(19) Complex assembly
WWP1/SMAD7 [nucleus] + TGFB/TGFBR2/TGFBR1 {active} [integral to membrane] -> TGFB/TGFBR2/TGFBR1/WWP1/SMAD7 [integral to membrane]
Where:
  WWP1/SMAD7 = complex of Smad7, WWP1
  TGFB/TGFBR2/TGFBR1/WWP1/SMAD7 = complex of 2 TGFBR2 {O-phospho-L-serine at 213, O4'-phospho-L-tyrosine at 259, O4'-phospho-L-tyrosine at 336, O-phospho-L-serine at 409, O4'-phospho-L-tyrosine at 424}, Smad7, TGFB family (dimer) {active}, 2 TGFBR1 {inactive, ubiquitinylated lysine, O-phospho-L-serine at 165, O-phospho-L-serine at 172, O-phospho-L-threonine at 176}, WWP1
Evidence (PubMed): 15221015

(20) Complex assembly
YAP65 (YAP1) + Smad7 + TGFB/TGFBR2/TGFBR1 {active} [integral to membrane] -> TGFB/TGFBR2/TGFBR1/SMAD7/YAP65 {active} [integral to membrane]
Where:
  TGFB/TGFBR2/TGFBR1/SMAD7/YAP65 {active} = complex of 2 TGFBR2 {O-phospho-L-serine at 213, O4'-phospho-L-tyrosine at 259, O4'-phospho-L-tyrosine at 336, O-phospho-L-serine at 409, O4'-phospho-L-tyrosine at 424}, TGFB family (dimer) {active}, 2 TGFBR1 {active, O-phospho-L-serine at 165, O-phospho-L-serine at 172, O-phospho-L-threonine at 176}, Smad7 {active}, YAP65 (YAP1)
Evidence (PubMed): 12118366

(21)
TGFBR1 (dimer)/Par6/occludin {inactive} [tight junction] + TGFB/TGFBR2/betaglycan {active} [integral to membrane] -> betaglycan (dimer) {form 2} [integral to membrane] + TGFB/TGFBR2/TGFBR1/Par6/occludin {active} [tight junction]
Where:
  TGFBR1 (dimer)/Par6/occludin {inactive} = complex of OCLN, 2 TGFBR1, Par6 (PARD6A)
  TGFB/TGFBR2/TGFBR1/Par6/occludin {active} = complex of 2 TGFBR2 {O-phospho-L-serine at 213, O4'-phospho-L-tyrosine at 259, O4'-phospho-L-tyrosine at 336, O-phospho-L-serine at 409, O4'-phospho-L-tyrosine at 424}, TGFB family (dimer) {active}, 2 TGFBR1 {active, O-phospho-L-serine at 165, O-phospho-L-serine at 172, O-phospho-L-threonine at 176}, Par6 (PARD6A) {active, O-phospho-L-serine at 345}, OCLN
Evidence (PubMed): 15761148
Next: step 23, step 22

(22) Complex assembly
SMURF1 + TGFB/TGFBR2/TGFBR1/Par6/occludin {active} [tight junction] -> TGFB/TGFBR2/TGFBR1/Par6/occludin/SMURF1 {active} [tight junction]
Where:
  TGFB/TGFBR2/TGFBR1/Par6/occludin/SMURF1 {active} = complex of 2 TGFBR2 {O-phospho-L-serine at 213, O4'-phospho-L-tyrosine at 259, O4'-phospho-L-tyrosine at 336, O-phospho-L-serine at 409, O4'-phospho-L-tyrosine at 424}, TGFB family (dimer) {active}, 2 TGFBR1 {active, O-phospho-L-serine at 165, O-phospho-L-serine at 172, O-phospho-L-threonine at 176}, Par6 (PARD6A) {active, O-phospho-L-serine at 345}, OCLN, SMURF1
Evidence (PubMed): 15761148
Next: proteasomal ubiquitin-dependent protein catabolic process

(23) Complex assembly
beta Arrestin2 (ARRB2) + betaglycan (dimer) {form 2} [integral to membrane] -> betaglycan/beta Arrestin2 {inactive} [endosome]
Where:
  betaglycan/beta Arrestin2 {inactive} = complex of beta Arrestin2 (ARRB2), 2 betaglycan (TGFBR3) {O-phospho-L-threonine at 842}
Evidence (PubMed): 12958365

(24) Complex assembly
Smad7 + TGFB/TGFBR2/TGFBR1/STRAP {active} [integral to membrane] -> TGFB/TGFBR2/TGFBR1/STRAP/SMAD7 {active} [integral to membrane]
Catalysed by: PDK1 (PDPK1) {active} [plasma membrane]
Where:
  TGFB/TGFBR2/TGFBR1/STRAP {active} = complex of 2 TGFBR2 {O-phospho-L-serine at 213, O4'-phospho-L-tyrosine at 259, O4'-phospho-L-tyrosine at 336, O-phospho-L-serine at 409, O4'-phospho-L-tyrosine at 424}, TGFB family (dimer) {active}, 2 TGFBR1 {active, O-phospho-L-serine at 165, O-phospho-L-serine at 172, O-phospho-L-threonine at 176}, STRAP
  TGFB/TGFBR2/TGFBR1/STRAP/SMAD7 {active} = complex of 2 TGFBR2 {O-phospho-L-serine at 213, O4'-phospho-L-tyrosine at 259, O4'-phospho-L-tyrosine at 336, O-phospho-L-serine at 409, O4'-phospho-L-tyrosine at 424}, TGFB family (dimer) {active}, 2 TGFBR1 {active, O-phospho-L-serine at 165, O-phospho-L-serine at 172, O-phospho-L-threonine at 176}, Smad7 {active}, STRAP
Evidence (PubMed): 16251192, 17327236
Next: step 36, step 32, step 34, step 37, step 26

(25) Complex assembly
Smad7 + TGFB/TGFBR2/TGFBR1/STRAP {active} [integral to membrane] -> TGFB/TGFBR2/TGFBR1/STRAP/SMAD7 {active} [integral to membrane]
Inhibited by: TGFB/TGFBR2/TGFBR1/PML/SARA/SMAD2-3/AP2B2 {active, form 2} [early endosome]
Where:
  TGFB/TGFBR2/TGFBR1/PML/SARA/SMAD2-3/AP2B2 {active, form 2} = complex of 2 TGFBR2 {O-phospho-L-serine at 213, O4'-phospho-L-tyrosine at 259, O4'-phospho-L-tyrosine at 336, O-phospho-L-serine at 409, O4'-phospho-L-tyrosine at 424}, TGFB family (dimer) {active}, 2 TGFBR1 {active, O-phospho-L-serine at 165, O-phospho-L-serine at 172, O-phospho-L-threonine at 176}, PML, AP2B2 (TFAP2B), SARA (ZFYVE9), SMAD2-3 {active}
  SMAD2-3 {active} = any of SMAD2, Smad3
Evidence (PubMed): 9335507, 9215638, 11739411, 10757800, 9856985
Next: step 36, step 32, step 34, step 37, step 26

(26)
SMAD2 -> SMAD2 {active, O-phospho-L-serine at 465, O-phospho-L-serine at 467}
Location: cytoplasm
Catalysed by: TGFB/TGFBR2/TGFBR1/PML/SARA/SMAD2-3/AP2B2 {active, form 2} [early endosome]
Inhibited by: TGFB/TGFBR2/TGFBR1/STRAP/SMAD7 {active} [integral to membrane]
Evidence (PubMed): 9335507, 9865696, 9346908, 11739411, 10934479, 10757800
Next: step 27, step 29, step 30, step 31

(27) Complex assembly
SMURF2 + SMAD2 {active, O-phospho-L-serine at 465, O-phospho-L-serine at 467} [cytoplasm] + TGFB/TGFBR2/TGFBR1/km23-1 {active} [early endosome] -> TGFB/TGFBR2/TGFBR1/km23-1/SMAD2 {active} [early endosome] + SMAD2/SMURF2 {active}
Where:
  TGFB/TGFBR2/TGFBR1/km23-1/SMAD2 {active} = complex of 2 TGFBR2 {O-phospho-L-serine at 213, O4'-phospho-L-tyrosine at 259, O4'-phospho-L-tyrosine at 336, O-phospho-L-serine at 409, O4'-phospho-L-tyrosine at 424}, TGFB family (dimer) {active}, 2 TGFBR1 {active, O-phospho-L-serine at 165, O-phospho-L-serine at 172, O-phospho-L-threonine at 176}, 2 km23-1 (DYNLRB1), SMAD2 {active, O-phospho-L-serine at 465, O-phospho-L-serine at 467}
  SMAD2/SMURF2 {active} = complex of SMURF2, SMAD2 {active, O-phospho-L-serine at 465, O-phospho-L-serine at 467}
Evidence (PubMed): 11389444, 12475967, 11016919
Next: step 28, proteasomal ubiquitin-dependent protein catabolic process

(28) Complex assembly
TGFB/TGFBR2/TGFBR1/km23-1/SMAD2 {active} [early endosome] -> SMAD2 {active, O-phospho-L-serine at 465, O-phospho-L-serine at 467} [cytoplasm] + TGFB/TGFBR2/TGFBR1/km23-1 {active} [early endosome]
Evidence (PubMed): 17420258
Next: step 27, step 29, step 30, step 31

(29)
Inputs: SMAD2 {active, O-phospho-L-serine at 465, O-phospho-L-serine at 467}
Location: cytoplasm

(30) Complex assembly
SMAD2 {active, O-phospho-L-serine at 465, O-phospho-L-serine at 467} [cytoplasm] + NEDD4-2 (NEDD4L) -> SMAD2/NEDD4-2
Where:
  SMAD2/NEDD4-2 = complex of SMAD2 {inactive, ubiquitinylated lysine, O-phospho-L-serine at 465, O-phospho-L-serine at 467}, NEDD4-2 (NEDD4L)
Evidence (PubMed): 15496141

(31)
SMAD2 {active, O-phospho-L-serine at 465, O-phospho-L-serine at 467} -> SMAD2 {inactive, O-phospho-L-serine at 110, O-phospho-L-serine at 240, O-phospho-L-serine at 260, O-phospho-L-serine at 465, O-phospho-L-serine at 467}
Location: cytoplasm
Catalysed by: TGFB/TGFBR2/TGFBR1 {active} [integral to membrane] | CAMKIIA (CAMK2A)
Evidence (PubMed): 11027280

(32) Complex assembly
XIAP + TAK1/TAB family {form 2} -> TAK1/TAB family {active, form 1} + TAK1/XIAP
Catalysed by: TGFB/TGFBR2/TGFBR1/STRAP/SMAD7 {active} [integral to membrane]
Where:
  TAK1/TAB family {form 2} = complex of TAK1 (MAP3K7), TAB family
  TAB family = any of TAB2, TAB1
  TAK1/TAB family {active, form 1} = complex of TAK1 (MAP3K7) {active}, TAB family
  TAK1/XIAP = complex of TAK1 (MAP3K7) {inactive, ubiquitinylated lysine}, XIAP
Evidence (PubMed): 12589052, 17384642, 8533096, 16157589
Next: step 33, JNK cascade

(33) Complex assembly
Inputs: TAK1/TAB family {active, form 1}
Evidence (PubMed): 12110587

(34)
Smad3 -> Smad3 {active, O-phospho-L-serine at 423, O-phospho-L-serine at 425}
Location: cytoplasm
Catalysed by: TGFB/TGFBR2/TGFBR1/PML/SARA/SMAD2-3/AP2B2 {active, form 2} [early endosome]
Inhibited by: TGFB/TGFBR2/TGFBR1/STRAP/SMAD7 {active} [integral to membrane]
Evidence (PubMed): 9335507, 9865696, 11739411, 10757800, 17327236
Next: step 35

(35)
Inputs: Smad3 {active, O-phospho-L-serine at 423, O-phospho-L-serine at 425}
Location: cytoplasm

(36) Complex assembly
TGFB/TGFBR2/TGFBR1/STRAP/SMAD7 {active} [integral to membrane] + NEDD4-2 (NEDD4L) -> TGFB/TGFBR2/TGFBR1/STRAP/SMAD7/NEDD4-2 [integral to membrane]
Where:
  TGFB/TGFBR2/TGFBR1/STRAP/SMAD7/NEDD4-2 = complex of 2 TGFBR2 {O-phospho-L-serine at 213, O4'-phospho-L-tyrosine at 259, O4'-phospho-L-tyrosine at 336, O-phospho-L-serine at 409, O4'-phospho-L-tyrosine at 424}, NEDD4-2 (NEDD4L), TGFB family (dimer) {active}, Smad7 {active}, 2 TGFBR1 {inactive, ubiquitinylated lysine, O-phospho-L-serine at 165, O-phospho-L-serine at 172, O-phospho-L-threonine at 176}, STRAP
Evidence (PubMed): 15496141

(37) Transport
beta catenin (CTNNB1) [cytoplasm] -> beta catenin (CTNNB1) [nucleus]
Catalysed by: TGFB/TGFBR2/TGFBR1/STRAP/SMAD7 {active} [integral to membrane]
Evidence (PubMed): 15684397

(38)
SMAD2-3 -> SMAD2-3-active {active}
Catalysed by: TGFB/TGFBR2/TGFBR1/DAB2 {active} [integral to membrane]
Where:
  TGFB/TGFBR2/TGFBR1/DAB2 {active} = complex of DAB2, 2 TGFBR2 {O-phospho-L-serine at 213, O4'-phospho-L-tyrosine at 259, O4'-phospho-L-tyrosine at 336, O-phospho-L-serine at 409, O4'-phospho-L-tyrosine at 424}, TGFB family (dimer) {active}, 2 TGFBR1 {active, O-phospho-L-serine at 165, O-phospho-L-serine at 172, O-phospho-L-threonine at 176}
Evidence (PubMed): 11387212
Next: step 39

(39) Complex assembly
SMAD4 [nucleus] + SMAD2-3-active {active} -> SMAD2-3/SMAD4 {active} [nucleus]
Where:
  SMAD2-3/SMAD4 {active} = complex of SMAD2-3-active {active}, SMAD4
Evidence (PubMed): 9346908, 8893010

(40) Complex assembly
SMAD2 [cytoplasm] + TGFB/TGFBR2/TGFBR1/ENDOFIN/SMAD4 {active} [integral to membrane] -> TGFB/TGFBR2/TGFBR1/ENDOFIN {active} [integral to membrane] + SMAD2/SMAD4 {active, form 2} [nucleus]
Where:
  TGFB/TGFBR2/TGFBR1/ENDOFIN/SMAD4 {active} = complex of 2 TGFBR2 {O-phospho-L-serine at 213, O4'-phospho-L-tyrosine at 259, O4'-phospho-L-tyrosine at 336, O-phospho-L-serine at 409, O4'-phospho-L-tyrosine at 424}, TGFB family (dimer) {active}, 2 TGFBR1 {active, O-phospho-L-serine at 165, O-phospho-L-serine at 172, O-phospho-L-threonine at 176}, SMAD4, ENDOFIN (ZFYVE16)
  TGFB/TGFBR2/TGFBR1/ENDOFIN {active} = complex of 2 TGFBR2 {O-phospho-L-serine at 213, O4'-phospho-L-tyrosine at 259, O4'-phospho-L-tyrosine at 336, O-phospho-L-serine at 409, O4'-phospho-L-tyrosine at 424}, TGFB family (dimer) {active}, 2 TGFBR1 {active, O-phospho-L-serine at 165, O-phospho-L-serine at 172, O-phospho-L-threonine at 176}, ENDOFIN (ZFYVE16)
  SMAD2/SMAD4 {active, form 2} = complex of SMAD4, SMAD2 {active, O-phospho-L-serine at 465, O-phospho-L-serine at 467}
Evidence (PubMed): 17272273

(41) Complex assembly
Smad7 [nucleus] + Axin/ARKADIA [cytoplasm] -> Axin/ARKADIA/SMAD7 [cytoplasm]
Where:
  Axin/ARKADIA = complex of Axin1, ARK (RNF111) {active}
  Axin/ARKADIA/SMAD7 = complex of Axin1, Smad7 {inactive, ubiquitinylated lysine}, ARK (RNF111) {active}
Evidence (PubMed): 14657019, 16601693

Genes (53): ARRB2, AXIN1, BAMBI, CAMK2A, CAV1, CCN2, CTNNB1, DAB2, DACT2, DAXX, DYNLRB1, EIF2A, FKBP1A, GRB2, ITCH, MAP3K7, NEDD4L, O60466, OCLN, PARD6A, PDPK1, PML, PPP1CA, PPP1R15A, PPP2CA, PPP2CB, PPP2R2A, RNF111, RPS6KB1, SHC1, SMAD2, SMAD3, SMAD4, SMAD7, SMURF1, SMURF2, SOS1, SPTBN1, STRAP, TAB1, TAB2, TFAP2B, TGFB1, TGFB3, TGFBR1, TGFBR2, TGFBR3, WWP1, XIAP, YAP1, YWHAE, ZFYVE16, ZFYVE9